Enzyme: MOS (MOS proto-oncogene, serine/threonine kinase)
Species: Homo sapiens
Database: iPTMnet

Substrates (phosphorylation sites) (1):
- MAP2K1 (mitogen-activated protein kinase kinase 1): S218 (neXtProt); S222 (neXtProt); PMID 7873542
